Organism: Homo sapiens
Source: CORUM
Cell line: HEK293 cells; human normal melanocyte cell line ( (HNMi)
Purification: bioluminescence resonance energy transfer; coimmunoprecipitation
Reference: PMID 33187641

Subunits (2):
- MC1R (melanocortin 1 receptor): Melanocyte-stimulating hormone receptor
- NF1 (neurofibromin 1): Neurofibromin

Complex: MC1R-NF1 complex
The melanocortin 1 receptor (MC1R) is a G-protein coupled receptor (GPCR) which plays a major role in controlling melanogenesis. Among proteins which may affect MC1R signaling, neurofibromin (Nf1), a GTPase activating protein (GAP) for Ras, is of special interest as it regulates adenylyl cyclase activity and ERK signaling, two pathways involved in MC1R signaling. The GAP domain of Nf1 directly and constitutively interacts with MC1R in melanocytes (PMID: 33187641).
Functions: G protein-coupled receptor signaling pathway; melanin biosynthetic process
Disease: Mutations in the gene encoding Nf1 are responsible for neurofibromatosis type I, a disease inducing hyperpigmented flat skin lesions (PMID: 33187641).
